MNXR197951: sterol 24-C-methyltransferase

Reaction: S-adenosyl-L-homocysteine + (Z)-24-ethylidenelophenol + H(+) = (S)-S-adenosyl-L-methionine + 24-methylidenelophenol
Mass and charge balanced.
Compounds:
- S-adenosyl-L-homocysteine (MNXM1102167; chebi:57856), C14H20N6O5S, charge 0, SMILES NC1=NC=NC2=C1N=CN2[C@@H]1O[C@H](CSCC[C@H]([NH3+])C(=O)[O-])[C@@H](O)[C@H]1O
- (Z)-24-ethylidenelophenol (MNXM1371337; chebi:33203), C30H50O, charge 0, SMILES C/C=C(/CC[C@@H](C)[C@H]1CC[C@H]2C3=CC[C@H]4[C@H](C)[C@@H](O)CC[C@]4(C)[C@H]3CC[C@]12C)C(C)C
- H(+) (MNXM1; mnx:PROTON), H, charge 1, SMILES [H+]
- (S)-S-adenosyl-L-methionine (MNXM1363766; chebi:142094), C15H23N6O5S, charge 1, SMILES C[S@@+](CC[C@H]([NH3+])C(=O)[O-])C[C@H]1O[C@@H](N2C=NC3=C2N=CN=C3N)[C@H](O)[C@@H]1O
- 24-methylidenelophenol (MNXM1371336; chebi:29107), C29H48O, charge 0, SMILES C=C(CC[C@@H](C)[C@H]1CC[C@H]2C3=CC[C@H]4[C@H](C)[C@@H](O)CC[C@]4(C)[C@H]3CC[C@]12C)C(C)C
EC numbers: 2.1.1.41 (sterol 24-C-methyltransferase)

The same reaction in each source database:
- SABIO-RK 5368: S-Adenosyl-L-methionine + 24-Methylene lophenol = S-Adenosyl-L-homocysteine + 24-Ethylidene lophenol
